Mechanisms of Sevoflurane-Induced Neuroinflammation
The Mechanisms of Sevoflurane-Induced Neuroinflammation. Xiangfei Huang, et al. Front Aging Neurosci. 2021;13:717745. PMC8375153, F1

Sevoflurane modulating microglia and peripheral factors involved in neuroinflammation. Sevoflurane induced Tau transfer from the neurons to the microglia, thereby activating it to produce neurotoxic inflammatory molecules and cytokines, such as IL-1β and TNF-α; later, Tau can be phagocytized and secreted extracellularly and transmitted into the neuron again; sevoflurane induced microglia polarized into M1 activation via the NF-κB signaling pathway and inhibited its M2 activation by mediating SOCS1, SOCS3, and STAT6; sevoflurane induced macrophage inflammation, as shown by IL-1α, IL-1β, MIP-2, IFN-γ, and TNF-α increases; sevoflurane flattened the endothelial cell luminal surface and enlarged its perivascular spaces; and cytokines (IL-1β, IL-1, TNF-α, and IL-6) induced depression and redistribution of BBB adherens junction proteins (ZO-1, occludin, and vinculin); sevoflurane increased RAGE and decreased IRP-1 expressions; sevoflurane decreased intestinal microbiome abundance and diversity.

Text mining of the figure suggests these Homo sapiens genes: SOCS1, SOCS3, STAT6
